1-(9Z-octadecenoyl)-glycerol (cpd40582) in ModelSEED biochemistry

formula C21H40O4, charge 0; SMILES CCCCCCCC/C=C\CCCCCCCC(=O)OCC(O)CO; InChIKey RZRNAYUHWVFMIP-KTKRTIGZSA-N

Synonyms: 1-(9Z-octadecenoyl)-rac-glycerol; 1-monooleoyl-rac-glycerol; 1-monooleoylglycerol; 1-oleoyl-rac-glycerol; 1-oleoylglycerol; 2,3-dihydroxypropyl (9Z)-octadec-9-enoate; 2,3-dihydroxypropyl oleate; MG (18:1/0:0/0:0)

ChEBI 75342

Formed in:
- H2O + 1,2-di-(9Z-octadecenoyl)-glycerol => H+ + Oleate + 1-(9Z-octadecenoyl)-glycerol (rxn51286)
Consumed in:
- Oleoyl-CoA + 1-(9Z-octadecenoyl)-glycerol <=> CoA + 1,2-di-(9Z-octadecenoyl)-glycerol (rxn50740)
- 2 1-(9Z-octadecenoyl)-glycerol <=> Glycerol + 1,2-di-(9Z-octadecenoyl)-glycerol (rxn50792)
- 1,2-di-(9Z-octadecenoyl)-glycerol + 1-(9Z-octadecenoyl)-glycerol <=> Glycerol + Glycerol trioleate (rxn50793)
- 1-(9Z-octadecenoyl)-glycerol + 1,3-di-(9Z-octadecenoyl)-glycerol <=> Glycerol + Glycerol trioleate (rxn50794)
- H2O + 1-(9Z-octadecenoyl)-glycerol => H+ + Glycerol + Oleate (rxn50819)